Organism: Homo sapiens
Source: DisGeNet, disease

Members (7):
CSF2, CSF3, IFNG, NBN, PRF1, SBDS, TERT

Category: Hypoplastic anemia